Differential RNA-seq, Multi-Network Analysis and Metabolic Regulation Analysis of Kluyveromyces marxianus Reveals a Compartmentalised Response to Xylose
Differential RNA-seq, Multi-Network Analysis and Metabolic Regulation Analysis of Kluyveromyces marxianus Reveals a Compartmentalised Response to Xylose. Du Toit W. P. Schabort, et al. PLoS One. 2016;11(6):e0156242. PMC4912071, F14

Blue reactions represent those for which more than one enzyme gene has been assigned and for which some were up-regulated and some down-regulated, referred to as isozyme switching. For reaction names, see .
